HrcA regulon
Nakamurella multipartita DSM 44233, RegPrecise 3

Biological process: Heat shock response
Effector: Heat shock
Regulator family: HrcA
Regulator locus tag: Namu_1571
Regulog: HrcA - Frankineae/Propionibacterineae/Pseudonocardiaceae
Regulator type: Transcription factor
Regulation mode: repressor
Size: 8 genes in 5 operons
Method: comparative genomics reconstruction; positions are relative to the first gene's start codon

Regulated operons:
- groL2. Sites: CTTGCACTCTCCGCGGTCGAGTGCTAA at -226 (score 6.8); TTGGCACTCGGAACCAACGAGTGCCAG at -192 (score 6.3). Genes: groL2 (Namu_4827): Heat shock protein 60 family chaperone GroEL.
- hrcA-dnaJ-rsmE. Site: TTGGCAGCCGGAGCGGGCGAGTGCCAA at -57 (score 6.1). Genes: hrcA (Namu_1571): Heat shock response transcriptional regulator HrcA, HrcA family; dnaJ (Namu_1572): Chaperone protein DnaJ; rsmE (Namu_1573): 16S ribosomal RNA methyltransferase.
- COG2331. Site: CTGGCACTGGGCACTGTCGAGTGCCAA at -61 (score 6.4). Genes: COG2331 (Namu_4645): Conserved hypothetical protein.
- hsp18. Site: TTGGCACTCTCGGTCGTCGAGTGCTAA at -98 (score 6.8). Genes: hsp18 (Namu_0179): Small heat shock protein 18.
- groS-groL. Site: CTGGCACTCCCATGGCTAGAGTGCTAG at -156 (score 6.5). Genes: groS (Namu_1207): Heat shock protein 60 family co-chaperone GroES; groL (Namu_1208): Heat shock protein 60 family chaperone GroEL.
